Organism: Loxosceles gaucho
EC: 4.6.1.-
Specific function: dermonecrotic toxins cleave the phosphodiester linkage between the phosphate and headgroup of certain phospholipids (sphingolipid and lysolipid substrates), forming an alcohol (often choline) and a cyclic phosphate (By similarity). This toxin acts on sphingomyelin (SM) with high activity (PubMed:23770445). It may also act on ceramide phosphoethanolamine (CPE), lysophosphatidylcholine (LPC) and lysophosphatidylethanolamine (LPE), but not on lysophosphatidylserine (LPS), and lysophosphatidylglycerol (LPG) (By similarity). It acts by transphosphatidylation, releasing exclusively cyclic phosphate products as second products (By similarity). Induces platelet aggregation in platelet rich plasma, but not in washed platelet, indicating that this activity is dependent on plasma components (PubMed:23770445). Also induces hemolysis (PubMed:23770445). In vivo, the recombinant protein evokes an intense inflammatory reaction and dermonecrosis, similar to those induced by L.gaucho total venom (PubMed:23770445). Is a good immunogen, capable of inducing immunoprotection in test animals (PubMed:23770445).anionic antimicrobial peptides that shows antimicrobial activity against Gram-negative bacteria (MIC=1.15-4.6 uM) (tested on E.coli, P.aeruginosa, and E.cloacae), but not on Gram-negative bacteria (M.luteus, S.aureus, and B.subtilis), neither on fungi and yeasts (A.niger, C.albicans and C.krusei). Does not show hemolytic effects against human erythrocytes, and has no cytotoxic effects against human cervical carcinoma cells (HeLa).

## Associated metabolites
Lysophosphatidylcholine

## Gene Ontology
Biological process: lipid catabolic process; defense response to bacterium; hemolysis in other organism
Cellular component: extracellular region
Molecular function: metal ion binding; lyase activity; toxin activity; phosphoric diester hydrolase activity

## References
PMID 23770445, PMID 30563217, PMID 25752604

Protein: Dermonecrotic toxin LgSicTox-alphaIC1 (UniProt K9USW8, HMDBP13910); also called Phospholipase D, Phospholipase D LgRec1, Sphingomyelin phosphodiesterase D, PLD, SMD, SMase D, Sphingomyelinase D